GINsim logical model, repository ozlembahar/devo-logic: markers


Species
- Hh: levels 0-1; fixed
- Patched: symbol Ptc; levels 0-1. ﻿Hidalgo, A. and Ingham, P. (1990). Cell patterning in the Drosophila segment: spatial regulation of the segment polarity gene patched. Development 110, 291-301   In the embryo, the distribution of Hh is regulated by the receptor Patched (Ptc).  In the absence of Hh binding, Ptc suppresses the function of Smoothened (Smo) (Taipale et al., 2002).  ﻿Although Ptc represses gsb expression in row 4 cells, this regulatory interaction is absent in row 5 cells and both genes are expressed.  ﻿Although Ptc represses gsbexpression in row 4 cells, this regulatory interaction is absent in row 5 cells and b
- Smo: levels 0-1
- Pka: levels 0-1
- Ci: symbol Ci_act; levels 0-1. Cubitus interruptus (Ci) is the downstream transcription factor of Hh signalling (Hosono et al., 2003).  Ci exists in an activatory and an inhbitory forms.  Th node Ci here represents the activatory form. Hh signalling prmotes promotes the development of VM and FB via Ci (Azpiazu et al., 1996 ; Reichmann et al.,1998).
- Ci: symbol Ci_rep; levels 0-1. Cubitus interruptus (Ci) is the downstream transcription factor of Hh signalling (Hosono et al., 2003).  Ci exists in an activatory and an inhbitory forms.  Th node Ci here represents the activatory form. Hh signalling prmotes promotes the development of VM and FB via Ci (Azpiazu et al., 1996 ; Reichmann et al.,1998).
- Wg: levels 0-1; fixed
- Fz: levels 0-1
- Arm: levels 0-1
- Pan: levels 0-1
- Epidermal growth factor receptor: symbol Egfr; levels 0-1; fixed. DER (Drosophila Epidermal growth factor Receptor homolog), has been shown to fulfill multiple roles during  development. In the embryo, it plays a role in the establishment of ventral ectodermal fates and differentiation of the midline glial cells (Raz and Shilo, 1991, 1992), Malpighian tubule development (Baumann and Skaer, 1993), germ-band retraction, and head development (Schejter and Shilo, 1989; Clifford and Schiipbach 1990).  During imaginal disc development, DER was shown to be essential for the proliferation of disc cells (Clifford and  Schfpbach, 1990), vein and bristle formation in t
- Rolled or MAPK, dpERK: symbol Rl; levels 0-1. Rolled (RL) is essential to the proper functioning of the RAS signalling pathway. After phosphorylation by  DSOR1 and translocation in the nucleus, RL phosphorylates PNT, enabling it to activate pathway target genes.   Cells with a loss of function in rolled, as expected, produce the same cell-death phenotype as seen in an EGF loss of function [43]
- Pointed: symbol Pnt; levels 0-1
- pGro: levels 0-1
- Gro: levels 0-1
- wg: levels 0-1. ﻿Li, X,, and Nol], M. (2993). Role of the goosebezry gene in Drosw~hila ernbryos: Maintenance of wiug/es's expression by a wingles.~-gooseb¢r±y autoregulatory loop. EMBO [ 12, 4499-- 4509.
- en: levels 0-1
- hh: levels 0-1. Hh plays role in delimination of row 6 NBs.()
- gsb: levels 0-1. ﻿Although Ptc represses gsbexpression in row 4 cells, this regulatory interaction is absent in row 5 cells and both genes are expressed (Bhat,1999)  ﻿hat NB 7-3 formation, as opposed to formation of NB 6-4, requires the absence of Gsb, which is inhibited by Nkd function.  ﻿Embryos lacking gooseberry func- tion have a transformation of row 5 into row 3 neuroec- toderm and neuroblast identity, whereas misexpression of gooseberry results in the converse row 3 to row 5 transformation (Zhang et al. 1994; Skeath et al. 1995).  ﻿wg is known to depend on prd in the odd-numhered stripes, whereas it dep
- vnd: levels 0-1. ﻿﻿vnd begins to exert its influence on Nb specification as early as the proneural cluster ﻿stage as, in addition to activation of AS-C (Skeath et al. 1994), it also controls activation of two other genes, hkb and svp, in the proneural clusters. In   We find that in vnd embryos, intermediate column markers are ectopically expressed in the ventral column. Ind is detected in both ventral and intermediate column neuroectoderm (Fig. 3B; Table 1) and neuroblasts (Fig. 3E; Table 1), although because some ventral neuroblasts do not form in vnd embryos, the intermediate column neu- roblasts often shift
- ind: levels 0-1
- msh: levels 0-1. ﻿where the msh domain is patterned due to repression of dpp  Transient: The initial msh expression in the dorsal neuroectoderm was transient and largely disappeared by late stage 9  ﻿Strong repression of ind in dorsal neuro- ectodermal cells near the epidermal source of Dpp relieves Ind-dependent repression ofmsh in adorsal-most stripe ofneuroectodermal cells. Con- sistent with these genetic findings, biochemical studies have identified SEs mediating BMP re- pression in cis-regulatory modules (CRMs) of the msh versus ind genes. Mad/Med/Shn complexes bind with higher affinity to an SE site in t
- svp: levels 0-1. ﻿vnd controls activation of two other genes, hkb and svp, in the proneural clusters doi:10.1101/gad.12.22.3613Genes & Dev. 1998. 12: 3613-3624Cold Spring Harbor Laboratory Press ﻿normal svp expression is lack- ing in the mutant in the ventral proneural cluster c5-2 (A,B), also lacking is a svp- expressing Nb 5-2 (C,D); at stage 10, all the svp-expressing ventral Nbs 4-1, 5-2, and 7-1 are missing (E,F).
- ac: levels 0-1. ﻿﻿﻿Achaete (Ac) is repressed in the neurecto- derm and neuroblasts by Ind. We find that the ac protein is first expressed in a segmentally repeating pattern of clusters of 5-7 ectodermal cells arranged in columns along the ventral neuroectoderm. Even though 5-7 cells initially express ac protein only one, the NB, retains ac protein expression, while the other cells rapidly lose ac protein expression.    Genetic interaction and molecular experiments indicate that Dichaete and Ind phys- ically interact and bind to the ac enhancer to repress ac ex- pression in the intermediate column (Zhao and Sk
- hkb: levels 0-1. vnd controls activation of two other genes, hkb and svp, in the proneural clusters  ﻿The hkb gene is expressed in eight NBs from rows 1, 2, 4, 5, and 7, and earlier in the corresponding neuroectodermal cells (McDonald and Doe 1997); Hkb, a TF, is required for a variety ofdifferentiated neuronal properties, including axon guidance and neurotransmitter synthesis.   ﻿Both Wg and Hh activate hkb expression in the neuroectoderm and NBs, and multiple re- pressors act to restrict its expression. En is expressed in neuro- ectodermal rows 6/7 and partially represses hkb expression in those rows; Gsb is
- NB5_6: levels 0-1
- NB5_3: levels 0-1. ﻿Loss of ind function results in loss of intermediate-column neuroblasts and intermediate-column-derived neurons
- NB5_2: levels 0-1
- NB7_4: levels 0-1. Beginning at stage 10, msh expression was re-initiated in many dorsal S3-S5 NBs and their putative neuroectodermal proneural clusters
- NB7_1: levels 0-1. ﻿Targeted ectopic expression of Vnd promotes ventral-like fates in intermediate and dorsal Nbs and in their progeny

Logical rules
- Patched: level 1 if not Hh; otherwise 0
   inputs: Hh (inhibits)
   PMID 12192414
- Smo: level 1 if not Ptc; otherwise 0
   inputs: Patched (inhibits)
- Pka: level 1 if not Smo; otherwise 0
   inputs: Smo (inhibits)
- Ci (Ci_act): level 1 if Smo and not en; otherwise 0
   inputs: en (inhibits), Smo (activates)
   PMID 8985186, PMID 9435291
- Ci (Ci_rep): level 1 if Pka and not en; otherwise 0
   inputs: en (inhibits), Pka (activates)
   PMID 8985186, PMID 9435291
- Fz: level 1 if Wg; otherwise 0
   inputs: Wg (activates)
- Arm: level 1 if Fz; otherwise 0
   inputs: Fz (activates)
- Pan: level 1 if Arm; otherwise 0
   inputs: Arm (activates)
- Rolled or MAPK, dpERK: level 1 if Egfr; otherwise 0
   inputs: Epidermal growth factor receptor (activates)
   PMID 16600911
- Pointed: level 1 if Rl; otherwise 0
   inputs: Rolled or MAPK, dpERK (activates)
- pGro: level 1 if Rl or pGro; otherwise 0
   inputs: pGro (activates), Rolled or MAPK, dpERK (activates)
- Gro: level 1 if not pGro; otherwise 0
   inputs: pGro (inhibits)
- wg: level 1 if (Ci_act and not Ci_rep) or (Ci_act and not Ci_rep and gsb); otherwise 0
   inputs: gsb (activates), Ci (Ci_act) (activates), Ci (Ci_rep) (inhibits)
- en: level 1 if Pan; otherwise 0
   inputs: Pan (activates)
- hh: level 1 if en and not Ci_rep; otherwise 0
   inputs: en (activates), Ci (Ci_rep) (inhibits)
- gsb: level 1 if wg or not Ptc; otherwise 0
   inputs: wg (activates), Patched (inhibits)
- vnd: level 1 if Pnt and not ind; otherwise 0
   inputs: Pointed (activates), ind (inhibits)
- ind: level 1 if not vnd and not Gro; otherwise 0
   inputs: Gro (inhibits), vnd (inhibits)
- msh: level 1 if not vnd and not ind; otherwise 0
   inputs: ind (inhibits), vnd (inhibits)
- svp: level 1 if vnd; otherwise 0
   inputs: vnd (activates)
- ac: level 1 if not ind and vnd; otherwise 0
   inputs: ind (inhibits), vnd (activates)
- hkb: level 1 if not gsb and not en and vnd; otherwise 0
   inputs: en (inhibits), gsb (inhibits), vnd (activates)
- NB5_6: level 1 if wg and gsb; otherwise 0
   inputs: gsb (activates), wg (activates)
- NB5_3: level 1 if wg and ind and gsb; otherwise 0
   inputs: gsb (activates), ind (activates), wg (activates)
- NB5_2: level 1 if wg and vnd and gsb and svp; otherwise 0
   inputs: svp (activates), gsb (activates), wg (activates), vnd (activates)
- NB7_4: level 1 if en and ac; otherwise 0
   inputs: en (activates), ac (activates)
- NB7_1: level 1 if en and vnd and gsb and ac; otherwise 0
   inputs: en (activates), gsb (activates), ac (activates), vnd (activates)